Target: BZW2
Organism: Homo sapiens
Identifier: Q9Y6E2
Protein name: eIF5-mimic protein 1

Regulation collected from pathway and interaction resources:
1. AR (Androgen receptor) regulates transcription of BZW2 [HTRIdb; PMID 20610535]
2. FOXP3 (Forkhead box protein P3) regulates transcription of BZW2 [HTRIdb; PMID 20554955]
3. hsa-let-7a targets the mRNA of BZW2 [miRTarBase; PMID 33273832]
4. Binding partners, no direction known: BZW1 [HINT, SPIKE; PMID 17353931, 33961781]

Intercellular roles and location: intracellular